Organism: Rhodococcus jostii (strain RHA1)

Member: GTP 3',8-cyclase, gene moaA (RHA1_ro06429), UniProt Q0S2N2, EC 4.1.99.22
  GTP + AH2 + S-adenosyl-L-methionine = (8S)-3',8-cyclo-7,8-dihydroguanosine 5'-triphosphate + 5'-deoxyadenosine + L-methionine + A + H(+) [RHEA:49576]
  Cofactors: [4Fe-4S] cluster
  Function: Catalyzes the cyclization of GTP to (8S)-3',8-cyclo-7,8-dihydroguanosine 5'-triphosphate.
  Evidence for the pathway: by sequence model

Pathway: molybdopterin biosynthesis (cofactor biosynthesis) in Rhodococcus jostii (strain RHA1).
